Pathway figure: The underlying protective role of NAR in the development of GONFH
Paper: From pathogenesis to treatment: the role of autophagic cell death in GONFH and its potential mitigation by naringenin. Huihui Xu, et al. Theranostics. 2026;16(9). PMC12964242, F10
Possible Homo sapiens genes, matched automatically to the figure's text: GPX4, ACSL4, BAX, BCL2, ULK1, GC, MTOR, RUNX2

Caption: Schematic illustration of the underlying protective role of NAR in the development of GONFH. GC-impaired osteogenesis in BMSCs is mediated by autophagy-dependent ferroptosis and apoptosis via the AMPK/MTOR/ULK1 pathway, revealing that NAR alleviates GONFH by enhancing ULK1 phosphorylation at ser757 to inhibit this detrimental cascade
